EC 1.14.12.18: biphenyl 2,3-dioxygenase (BRENDA) (part 3 of 4)
Reaction: biphenyl + NADH + H+ + O2 = (1S,2R)-3-phenylcyclohexa-3,5-diene-1,2-diol + NAD+

Protein in Pandoraea pnomenusa: studied in [Gomez-Gil 2007, Vezina 2008]
Substrates and products in Pandoraea pnomenusa: 2,2',3,3'-tetrachlorobiphenyl + NADH + H+ + O2 -> ? [Gomez-Gil 2007]; 2,2',5,5'-tetrachlorobiphenyl + NADH + H+ + O2 -> ? [Gomez-Gil 2007]; 2,2'-dichlorobiphenyl + NADH + H+ + O2 -> ? [Gomez-Gil 2007]; 2,3',4-trichlorobiphenyl + NADH + H+ + O2 -> ? [Gomez-Gil 2007]; 2,3,4'-trichlorobiphenyl + NADH + H+ + O2 -> ? [Gomez-Gil 2007]; 2,4,4'-trichlorobiphenyl + NADH + H+ + O2 -> 2,3-dihydro-2,3-dihydroxy-2',4,4'-trichlorobiphenyl + NAD+ [Gomez-Gil 2007]; 2,6-dichlorobiphenyl + NADH + H+ + O2 -> 2,6-dichloro-2',3'-dihydro-2',3'-dihydroxybiphenyl + ? [Gomez-Gil 2007]; 3,3'-dichlorobiphenyl + NADH + H+ + O2 -> ? [Gomez-Gil 2007]; 4,4'-dichlorobiphenyl + NADH + H+ + O2 -> ? [Gomez-Gil 2007]; biphenyl + NADH + O2 -> cis-biphenyl 2,3-dihydrodiol + NAD+ [Gomez-Gil 2007]
KM in Pandoraea pnomenusa: 0.02 mM for biphenyl (pH 6, 25°C) [Gomez-Gil 2007]
kcat in Pandoraea pnomenusa: 4.1 s-1 for biphenyl (pH 6, 25°C) [Gomez-Gil 2007]
Source tissue in Pandoraea pnomenusa: isolated from activated sludges [Vezina 2008]
Subunits in Pandoraea pnomenusa: diversity of the C-terminal portion of the biphenyl dioxygenase large subunit [Vezina 2008]
Crystal structure in Pandoraea pnomenusa: crystal structure of the BPDOB3562,6-dichlorobiphenyl complex is determined at 2.4 A resolution [Gomez-Gil 2007]
Names used in Pandoraea pnomenusa: BPDO [Gomez-Gil 2007, Vezina 2008]; BPDOB356 [Gomez-Gil 2007]; biphenyl dioxygenase [Vezina 2008]; BphA [Vezina 2008]

Protein in Paraburkholderia xenovorans LB400: studied in [Sul 2009, Sylvestre 2009, Correa 2010c, Pieper 2008, Vezina 2008]; bphA (P37333) [Capodicasa 2009]
Substrates and products in Paraburkholderia xenovorans LB400: biphenyl + NADH + H+ + O2 -> 2,3-dihydro-dihydroxybiphenyl + NAD+ [Pieper 2008]; biphenyl pathway of strain LB400 oxidizes an unusually wide range of polychlorinated biphenyl congeners and BphA is able to dihydroxylate from mono-chlorobiphenyls to 2,3,4,5,2',5'-hexachlorobiphenyl, is able to oxidize other substituted biphenyls, unsubstituted dibenzofuran and dibenzodioxin and is also able to transform different isoflavonoids. A hybrid BphA based on the LB400 enzyme but harboring the core segment of an oxygenase from Pseudomonas sp. strain B4-Magdeburg shows (depending on the congener considered) complementing or improved degradative properties. BphA mutants with increased catalytic turnover on polychlorinated biphenyls, that are recalcitrant for the parental BphA from strain LB400 [Pieper 2008]
Cofactors in Paraburkholderia xenovorans LB400: NADH [Pieper 2008]
Function in Paraburkholderia xenovorans LB400: physiological function (catalyzes critical steps of the bacterial polychlorinated biphenyl degrading pathway. Transgenic plants cotransformed with pGreenbphA + bphE + bphG + pGreen-bphF do not produce the three enzyme components simultaneously. Frequency of viable plants among transformants is low, thus simultaneous expression of all four BPDO genes in transgenic tobacco is hampered by genetic or physiological reasons) [Sylvestre 2009]
Expression in Paraburkholderia xenovorans LB400: exposure of soil microcosms to different polychlorinated biphenyl congeners results in different expression patterns of biphenyl dioxygenase genes [Correa 2010c]
Source tissue in Paraburkholderia xenovorans LB400: microbial community of a polychlorinated biphenyl-polluted soil [Capodicasa 2009]
Subunits in Paraburkholderia xenovorans LB400: diversity of the C-terminal portion of the biphenyl dioxygenase large subunit [Vezina 2008]
Cloning in Paraburkholderia xenovorans LB400: pET101[LB400-bphAE] and pDB31[LB400-bphFGBC] cotransformed into Escherichia coli BL21 Star(DE3) [Sul 2009]; tobacco plants transiently expressing BPDO [Sylvestre 2009]; expressed in Escherichia coli Top10F cells [Capodicasa 2009]
Purification in Paraburkholderia xenovorans LB400: active BphAE and BphG copurified from Nicotiana benthamiana leaves [Sylvestre 2009]
Names used in Paraburkholderia xenovorans LB400: biphenyl dioxygenase [Sul 2009, Sylvestre 2009, Correa 2010c, Vezina 2008, Capodicasa 2009]; BphAE [Sul 2009, Sylvestre 2009]; Biphenyl 2,3-dioxygenase [Sylvestre 2009, Pieper 2008]; BPDO [Sylvestre 2009, Vezina 2008]; BPH [Correa 2010c]; BphA [Pieper 2008, Vezina 2008, Capodicasa 2009]; 2,3-biphenyl dioxygenase [Capodicasa 2009]

Protein in Pseudomonas sp. LB400: studied in [Erickson 1993, Haddock 1995a, Seeger 1995, Haddock 1995b, Broadus 1998, Hurtubise 1998, Arnett 2000, Seeger 2001]
Substrates and products in Pseudomonas sp. LB400: overview on polychlorinated biphenyls [Erickson 1993, Haddock 1995a, Arnett 2000]; 2,5-dichlorobiphenyl + NADH + O2 -> cis-2',3'-dihydroxy-1'-(2,5-dichlorophenyl)-cyclohexa-4',6'-diene + 3,4-dihydroxy-1-phenylcyclohexa-1,5-diene + NAD+ + HCl [Haddock 1995a, Hurtubise 1998, Arnett 2000]; 2-chlorobiphenyl + NADH + O2 -> cis-2',3'-dihydroxy-1'-(2-chlorophenyl)-cyclohexa-4',6'-diene + catechol + NAD+ [Haddock 1995a, Arnett 2000]; 3-chlorobiphenyl + NADH + O2 -> cis-2',3'-dihydroxy-1'-(3-chlorophenyl)-cyclohexa-4',6'-diene + NAD+ [Haddock 1995a, Arnett 2000]; biphenyl + NAD(P)H + O2 -> cis-biphenyl 2,3-dihydrodiol + NAD(P)+ [Haddock 1995a, Haddock 1995b, Broadus 1998, Arnett 2000]; 2,2'-dichlorobiphenyl + NADH + O2 -> 5,6-dihydroxy-1-phenylcyclohexa-1,3-diene + 2,3-dihydroxy-2'-chlorobiphenyl + NAD+ + HCl [Seeger 1995, Hurtubise 1998]; 2,4'-dichlorobiphenyl + NADH + O2 -> 2,3-dihydroxy-4'-chlorobiphenyl + NAD+ + HCl [Seeger 1995]; 4-chlorobiphenyl + NADH + O2 -> 2',3'-dihydrodiol-4-chlorobiphenyl + NAD+ [Seeger 1995]; carbazole + NADH + O2 -> 3-hydroxycarbazole + NAD+ (no products with carbazole detected) [Haddock 1995b]; no substrates are benzene, toluene, 2,5-dichlorotoluene, carbazole and dibenzothiophene [Haddock 1995b]; naphthalene + NADPH + O2 -> cis-naphthalene 1,2-dihydrodiol + NADP+ (poor substrate) [Haddock 1995b]; 2,5,2',5'-tetrachlorobiphenyl + NADH + O2 -> cis-3,4-dihydroxy-2,5-dichloro-1-[2',5'-dichlorophenyl]-cyclohexa-1,5-diene + 3,4-dihydroxy-1-phenylcyclohexa-1,5-diene + NAD+ + HCl [Hurtubise 1998]; 3,3'-dichlorobiphenyl + NADH + O2 -> 5,6-dihydroxy-1-phenylcyclohexa-1,3-diene + 4,5-dihydroxy-1-phenylcyclohexa-1,2-diene + NAD+ + HCl [Hurtubise 1998]; 2,2'-dibromobiphenyl + NADH + O2 -> 2,3-dihydroxy-2'-bromobiphenyl + NAD+ + HBr [Seeger 2001]; 2,2'-dichlorobiphenyl + NADH + O2 -> 2,3-dihydroxy-2'-chlorobiphenyl + NAD+ + HCl [Seeger 2001]; 2,2'-difluorobiphenyl + NADH + O2 -> 2,3-dihydroxy-2'-fluorobiphenyl + 5,6-dihydroxy-2,2'-difluorobiphenyl + NAD+ + HF [Seeger 2001]; 2,2'-dihydroxybiphenyl + NADH + O2 -> 2,3,2'-trihydroxybiphenyl + trihydroxybiphenyl + NAD+ [Seeger 2001]; 2,2'-dinitrobiphenyl + NADH + O2 -> 2,3-dihydroxy-2'-nitrobiphenyl + NAD+ + NO2 [Seeger 2001]

Protein in Rhodococcus jostii: studied in [Ohmori 2011a, Ohmori 2011b]
Natural substrates and products in Rhodococcus jostii: biphenyl + NADH + H+ + O2 -> (1S,2R)-3-phenylcyclohexa-3,5-diene-1,2-diol + NAD+ [Ohmori 2011a, Ohmori 2011b]
Cofactors in Rhodococcus jostii: FAD (in the reductase component of the enzyme complex) [Ohmori 2011a]; NADH [Ohmori 2011a]
Metals and ions in Rhodococcus jostii: Fe2+ (one Fe+ and one [Fe2-S2] cluster in the large subunit, as well as one [Fe2-S2] cluster in the small subunit of the enzyme complex) [Ohmori 2011a]
Function in Rhodococcus jostii: the multicomponent enzyme consists of small and large subunits of the oxygenase component, and ferredoxin and reductase components [Ohmori 2011a]; the multicomponent enzyme consists of small and large subunits of the oxygenase component, and ferredoxin and reductase components forming a redox chain in the overall reaction, overview [Ohmori 2011b]
Variants in Rhodococcus jostii: construction of sets of BphA genes by combining the bphAaAbAcAd genes of RHA1 and bphA3A4 of Pseudomonas pseudoalcaligenes KF707, encoding the ferredoxin and reductase subunits, to obtain the BphA activity of RHA1 in chlorobenzoate-degrading Burkholderia sp. strain NK8, which has an insertion in the cbeA gene to inactivate CBA dioxygenase. Hybrid derivatives of BphA containing the KF707 bphA3 confer BphA activity to NK8, and a derivative containing the RHA1 bphAaAb and KF707 bphA3A4 genes exhibit the highest BphA activity. A plasmid containing the RHA1 bphAaAb and KF707 bphA3A4 genes plus the RHA1 bphB2C1D1 genes is constructed and introduced into strain NK8 [Ohmori 2011b]
pH optimum in Rhodococcus jostii: 7 (assay at) [Ohmori 2011b]
Temperature optimum in Rhodococcus jostii: 30 °C (assay at) [Ohmori 2011b]
Cloning in Rhodococcus jostii: gene cluster bphAaAbAcAd, genetic organization, the multicomponent enzyme components cannot be expressed in Escherichia coli actively due to lack of activity of the ferredoxin component in Escherichia coli involving codon usage bias. Therefore hybrid BphA gene derivatives are constructed by replacing ferredoxin and/or reductase components of RHA1 with those of Pseudomonas pseudoalcaligenes strain KF707. Expression of ferredoxin encoding gene bphAc in Escherichia coli strain Rosetta (DE3) pLacI resulting in an active protein [Ohmori 2011a]; genes bphAaAbAcAd, encoding the large and small subunits of the terminal oxygenase component and the ferredoxin and reductase subunits responsible for electron transfer from NADH to the large subunit. Functional expression Burkholderia sp. strain NK8 is only successful by combining the bphAaAbAcAd genes of RHA1 and bphA3A4 of Pseudomonas pseudoalcaligenes KF707, introduction of a plasmid containing the RHA1 bphAaAb and KF707 bphA3A4 genes plus the RHA1 bphB2C1D1 genes into strain NK8. The remaining enzyme genes involved in the transformation of biphenyl to benzoate, bphB2C1D1, which encodes dehydrogenase, ring-cleavage dioxygenase and hydrolase, confer activities to NK8, installation of the polychlorinated biphenyls degradation pathway, overview [Ohmori 2011b]
Names used in Rhodococcus jostii: BphA [Ohmori 2011a, Ohmori 2011b]

Protein in Rhodococcus globerulus P6: studied in [McKay 1997, Chebrou 1999]; P6 [Zielinski 2002, Correa 2010c, Vezina 2008]; bphA1 (Q52757) (large subunit) [Witzig 2006]
Substrates and products in Rhodococcus globerulus P6: 2-chlorobiphenyl + NADH + O2 -> cis-2',3'-dihydroxy-1'-(2-chlorophenyl)-cyclohexa-4',6'-diene + catechol + NAD+ (no catechol formation) [McKay 1997]; 3,4'-dichlorobiphenyl + NAD(P)H + O2 -> 5,6-dihydroxy-3,4'-dichlorobiphenyl + NAD(P)+ [McKay 1997]; 3-chlorobiphenyl + NADH + O2 -> cis-2',3'-dihydroxy-1'-(3-chlorophenyl)-cyclohexa-4',6'-diene + NAD+ [McKay 1997]; 4,4'-dichlorobiphenyl + NAD(P)H + O2 -> 2,3-dihydroxy-4,4'-dichlorobiphenyl + NAD(P)+ [McKay 1997]; 4-chlorobiphenyl + NADH + O2 -> 2',3'-dihydrodiol-4-chlorobiphenyl + NAD+ [McKay 1997]; 2,2'-dichlorobiphenyl + NADH + O2 -> 5,6-dihydroxy-1-phenylcyclohexa-1,3-diene + 2,3-dihydroxy-2'-chlorobiphenyl + NAD+ + HCl [Chebrou 1999]; 2,5-dichlorobiphenyl + NADH + O2 -> cis-2',3'-dihydroxy-1'-(2,5-dichlorophenyl)-cyclohexa-4',6'-diene + 3,4-dihydroxy-1-phenylcyclohexa-1,5-diene + NAD+ + HCl [Chebrou 1999]; 3,3'-dichlorobiphenyl + NADH + O2 -> 5,6-dihydroxy-1-phenylcyclohexa-1,3-diene + 4,5-dihydroxy-1-phenylcyclohexa-1,2-diene + NAD+ + HCl [Chebrou 1999]; biphenyl + NAD(P)H + O2 -> 2,3-dihydro-dihydroxybiphenyl + NAD(P)+ [Chebrou 1999]

Protein in Burkholderia sp. LB400: studied in [Seeger 2001, Zielinski 2003, Zielinski 2002]; LB400 [Francova 2004]
Natural substrates and products in Burkholderia sp. LB400: enzyme of biphenyl catabolic pathway [Seeger 2001]
Substrates and products in Burkholderia sp. LB400: 2,2'-dibromobiphenyl + NADH + H+ + O2 -> ? [Seeger 2001]; 2,2'-dichlorobiphenyl + NADH + H+ + O2 -> ? [Seeger 2001]; 2,2'-difluorobiphenyl + NADH + H+ + O2 -> ? [Seeger 2001]; 2,2'-dihydroxybiphenyl + NADH + H+ + O2 -> ? [Seeger 2001]; 2-hydroxy-3,5-dichlorobiphenyl + NADH + H+ + O2 -> ? (ortho-meta-oxygenation, hydroxylation on the non-substituted ring) [Francova 2004]; 2-hydroxy-3-chlorobiphenyl + NADH + H+ + O2 -> 5-(3-chloro-2-hydroxyphenyl)-6-hydroxy-3-cyclohexen-1-one + NAD+ (ortho-meta-oxygenation, hydroxylation on the non-substituted ring; product: + minor amounts of dihydroxybiphenyl, generated by the rearrangement of cis-2,3-dihydro-2,3-dihydroxy-2'-hydroxy-3'-chlorobiphenyl and minor amounts of cis-2,3-dihydro-2,3-dihydroxy-2'-hydroxy-3'-chlorobiphenyl and 2-hydroxy-3-chloro-2',3'-dihydroxybiphenyl. 5-(3-chloro-2-hydroxyphenyl)-6-hydroxy-3-cyclohexen-1-one is likely generated from the rearrangement of cis-2,3-dihydro-2,3-dihydroxy-2'-hydroxy-3'-chlorobiphenyl) [Francova 2004]; 2-hydroxy-5-chlorobiphenyl + NADH + H+ + O2 -> cis-2,3-dihydro-2,3-dihydroxy-2'-hydroxy-5'-chlorobiphenyl + 5-(5-chloro-2-hydroxyphenyl)-6-hydroxy-3-cyclohexene-1-one + 2,2'-dihydroxy-5-chlorobiphenyl + 2,3'-dihydroxy-5-chlorobiphenyl + NAD+ (ortho-meta-oxygenation, hydroxylation on the non-substituted ring; product: minor amounts of cis-2,3-dihydro-2,3-dihydroxy-2'-hydroxy-5'-chlorobiphenyl are also found as well as 2-hydroxy-5-chloro-2',3'-dihydroxybiphenyl which is most likely generated by spontaneous rearrangement and dehydrogenation of cis-2,3-dihydro-2,3-dihydroxy-2'-hydroxy-5'-chlorobiphenyl. 5-(5-chloro-2-hydroxyphenyl)-6-hydroxy-3-cyclohexene-1-oneis likely to be generated from rearrangement of cis-2,3-dihydro-2,3-dihydroxy-2'-hydroxy-5'-chlorobiphenyl. 2,2'-Dihydroxy-5-chlorobiphenyl and 2,3'-dihydroxy-5-chlorobiphenyl are also generated by the loss of OH and rearrangement of cis-2,3-dihydro-2,3-dihydroxy-2'-hydroxy-5'-chlorobiphenyl) [Francova 2004]; 2,3'-dichlorobiphenyl + NADH + H+ + O2 -> 3-chloro-5-(2-chlorophenyl)cyclohexa-3,5-diene-1,2-diol + 4-chloro-3-(3-chlorophenyl)cyclohexa-3,5-diene-1,2-diol + 5-chloro-3-(2-chlorophenyl)cyclohexa-3,5-diene-1,2-diol [Zielinski 2003]; 3,4'-dichlorobiphenyl + NADH + H+ + O2 -> 3-chloro-5-(4-chlorophenyl)cyclohexa-3,5-diene-1,2-diol + 3-chloro-6-(3-chlorophenyl)cyclohexa-3,4-diene-1,2-diol [Zielinski 2003]

Protein in Pseudomonas putida: and strain KF751 [Kagami 2008]; studied in [Pieper 2008]
Substrates and products in Pseudomonas putida: 5,7-dihydroxyflavone + NADH + H+ + O2 -> 2-(2,3-dihydroxyphenyl)-5,7-dihydroxy-chromen-4-one + NAD+ (BphA1 (1-22) and BphA1 (2-2), expression of the mutants in together with bphA2A3A4B from strain KF707) [Kagami 2008]; 7-hydroxyflavone + NADH + H+ + O2 -> 2-(2,3-dihydroxyphenyl)-7-hydroxy-chromen-4-one + NAD+ (BphA1 (1-22) and BphA1 (2-2), expression of the mutants together with bphA2A3A4B from strain KF707) [Kagami 2008]; trans-chalcone is converted into 3-(2,3-dihydroxyphenyl)-1-phenylpropan-1-one and further into 1,3-bis-(2,3-dihydroxyphenyl)-propan-1-one [Kagami 2008]
Source tissue in Pseudomonas putida: cell culture [Kagami 2008]
Subunits in Pseudomonas putida: heterotetramer (BphA1 (iron-sulfur protein large alpha subunit), BphA2 (iron-sulfur protein small beta subunit), BphA3 (ferredoxin) and BphA4 (ferredoxin reductase).) [Kagami 2008]
Cloning in Pseudomonas putida: A central part (amino acid position 268-397 of 458 residues) of the biphenyl dioxygenase large alpha subunit, BphA1, from Pseudomonas pseudoalcaligenes (strain KF707) is exchanged with the corresponding part of BphA1 from Pseudomonas putida strain KF715, to construct hybrid BphA1, BphA1 (amino acid 715-707). When expressed in Escherichia coli together with the bphA2A3A4BC genes from strain KF707, this enzyme is shown to possess activity for degrading both 1-phenylnaphthalene and 2-phenylnaphthalene. [Kagami 2008]
Names used in Pseudomonas putida: biphenyl dioxygenase [Kagami 2008]; BphA1 (large alpha subunit) [Kagami 2008]; Biphenyl 2,3-dioxygenase [Pieper 2008]; BphABCD [Pieper 2008]

Protein in Rhodococcus sp.: bphA1 (Q53122) [Furusawa 2004]; bphA1 (Q53122) (alpha subunit; strains M5 and RHA) [Witzig 2006]; R04 [Yang 2007]; studied in [Pieper 2008]
Expression in Rhodococcus sp.: up-regulated (bph gene cluster bphAaAbAcAdCB is localized on the linear plasmid pRHL1, which is followed by bphS and bphT genes which encode a two-component signal transduction system composed of a BphT response regulator and a BpdS sensor kinase and promote transcriptional induction by aromatic compounds biphenyl, benzene, alkylbenzene and chlorinated benzene) [Pieper 2008]
Crystal structure in Rhodococcus sp.: terminal oxygenase component of the biphenyl dioxygenase, BphA1A2 in substrate-free and biphenyl complex forms, cocrystallization method [Furusawa 2004]
Cloning in Rhodococcus sp.: expression in Escherichia coli [Yang 2007]
Names used in Rhodococcus sp.: biphenyl dioxygenase [Witzig 2006]; BphA1 [Witzig 2006]; Biphenyl 2,3-dioxygenase [Pieper 2008]; BphA [Pieper 2008]

Protein in Bacteria: uncultured bacterium clone L11E10 [Sul 2009]; uncultured bacterium clone HKHDO19 and uncultured bacterium clone AN-19 [Capodicasa 2009]
Substrates and products in Bacteria: biphenyl + NAD(P)H + O2 -> 2,3-dihydro-dihydroxybiphenyl + NAD(P)+ [Capodicasa 2009]
Source tissue in Bacteria: indigenous bacteria from polychlorinated biphenyl-contaminated River Raisin sediment. 31.8 kb cosmid clone, detected by aromatic dioxygenase primers, contains genes of biphenyl dioxygenase subunits bphAE, while the rest of the clone's sequence is similar to that of an unknown member of the Gammaproteobacteria [Sul 2009]; microbial community of a polychlorinated biphenyl-polluted soil [Capodicasa 2009]
Cloning in Bacteria: pET101[L11E10-bphAE] and pDB31[LB400-bphFGBC] cotransformed into Escherichia coli BL21 Star(DE3) [Sul 2009]; expressed in Escherichia coli Top10F cells [Capodicasa 2009]
Names used in Bacteria: biphenyl dioxygenase [Sul 2009, Capodicasa 2009]; BphAE [Sul 2009]; 2,3-biphenyl dioxygenase [Capodicasa 2009]; BphA [Capodicasa 2009]

Protein in Sphingobium yanoikuyae B1: formerly Beijerinckia sp. and Sphingomonas yanoikuyae [Yu 2007]; studied in [Ferraro 2007, Chadhain 2007, Zhao 2017]
Natural substrates and products in Sphingobium yanoikuyae B1: biphenyl 2,3-dioxygenase is responsible for the ability of Sphingobium yanoikuyae strain B1 to dihydroxylate large aromatic compounds, such as chrysene and benzo[a]pyrene [Ferraro 2007]; biphenyl + NADH + H+ + O2 -> (1S,2R)-3-phenylcyclohexa-3,5-diene-1,2-diol + NAD+ [Zhao 2017]
Substrates and products in Sphingobium yanoikuyae B1: benzo[a]pyrene + NADH + O2 -> ? [Yu 2007]; biphenyl + NAD(P)H + O2 -> cis-biphenyl 2,3-dihydrodiol + NAD(P)+ [Yu 2007]; naphthalene + NADH + O2 -> ? [Yu 2007]; phenanthrene + NADH + O2 -> ? [Yu 2007]; a single multicomponent dioxygenase enzyme is involved in the initial oxidation of both biphenyl and naphthalene in Sphingobium yanoikuyae strain B1 [Chadhain 2007]; phenazine + NADH + H+ + O2 -> 1,2-dihydro-1,2-dihydroxyphenazine + NAD+ [Zhao 2017]

Protein in Rhodococcus jostii RHA1: studied in [Sylvestre 2009, Correa 2010b]
Substrates and products in Rhodococcus jostii RHA1: Phe378 and Phe384 are near the substrate inside the catalytic pocket and thus likely interact with it [Sylvestre 2009]
Function in Rhodococcus jostii RHA1: physiological function (catalyzes critical steps of the bacterial polychlorinated biphenyl degrading pathway) [Sylvestre 2009]
Expression in Rhodococcus jostii RHA1: up-regulated (exposure of soil microcosms to different polychlorinated biphenyl congeners results in different expression patterns of biphenyl dioxygenase genes) [Correa 2010b]
Names used in Rhodococcus jostii RHA1: Biphenyl 2,3-dioxygenase [Sylvestre 2009]; biphenyl dioxygenase [Sylvestre 2009, Correa 2010b]; BPDO [Sylvestre 2009]; BphA1A2 [Sylvestre 2009]; BPH [Correa 2010b]

Protein in Rhodococcus erythropolis: bphA1 (Q79EP8) (large subunit) [Witzig 2006]; BD2 [Correa 2010b]; TA421 [Correa 2010c]
Expression in Rhodococcus erythropolis: up-regulated (exposure of soil microcosms to different polychlorinated biphenyl congeners results in different expression patterns of biphenyl dioxygenase genes) [Correa 2010b]; exposure of soil microcosms to different polychlorinated biphenyl congeners results in different expression patterns of biphenyl dioxygenase genes [Correa 2010c]
Names used in Rhodococcus erythropolis: biphenyl dioxygenase [Witzig 2006, Correa 2010b, Correa 2010c]; BphA1 [Witzig 2006]; BPH [Correa 2010b, Correa 2010c]

Protein in Pseudomonas alcaligenes: B-357 [Uhlik 2009]; studied in [Vezina 2008]
Source tissue in Pseudomonas alcaligenes: from bacteria in the rhizosphere of horseradish and bulk soil contaminated by polychlorinated biphenyls [Uhlik 2009]
Subunits in Pseudomonas alcaligenes: diversity of the C-terminal portion of the biphenyl dioxygenase large subunit [Vezina 2008]
Names used in Pseudomonas alcaligenes: biphenyl dioxygenase [Uhlik 2009, Vezina 2008]; BphA [Uhlik 2009, Vezina 2008]; BPDO [Vezina 2008]

Protein in Pseudomonas sp. KKS102: studied in [Correa 2010a, Vezina 2008]
Expression in Pseudomonas sp. KKS102: exposure of soil microcosms to different polychlorinated biphenyl congeners results in different expression patterns of biphenyl dioxygenase genes [Correa 2010a]
Subunits in Pseudomonas sp. KKS102: diversity of the C-terminal portion of the biphenyl dioxygenase large subunit [Vezina 2008]
Names used in Pseudomonas sp. KKS102: biphenyl dioxygenase [Correa 2010a, Vezina 2008]; BPH [Correa 2010a]; BPDO [Vezina 2008]; BphA [Vezina 2008]

Protein in Enterobacter sp.: isolated from polluted soil [Cao 2011]
Natural substrates and products in Enterobacter sp.: biphenyl + NADH + H+ + O2 -> (1S,2R)-3-phenylcyclohexa-3,5-diene-1,2-diol + NAD+ [Cao 2011]; the strain LY402 shows polychlorinated biphenyls degradation abilities of BphA1, molecular simulation and ligand docking studies, overview [Cao 2011]
Function in Enterobacter sp.: the alpha-subunit of the iron-sulfur protein of biphenyl 2,3-dioxygenase directly influences catalytic activities and substrate specificity, three-dimensional model of LY402-BphA1, overview. The number and subposition of chlorine substituents influence the polychlorinated biphenyls binding ability of BphA1 significantly. Ser283, Val287, Gly321 and Tyr384 residues in the active site of LY402-BphA1 show high variability, and the space limitation of the active site of BphA1 have negative influence on the polychlorinated biphenyls binding affinity of the enzyme [Cao 2011]
Subunits in Enterobacter sp.: three-dimensional model of LY402-BphA1, overview [Cao 2011]
Names used in Enterobacter sp.: BDO [Cao 2011]; BphA1 [Cao 2011]

Protein in Pandoraea pnomenusa B-356: studied in [Gomez-Gil 2007, Vezina 2008]
Substrates and products in Pandoraea pnomenusa B-356: 2,2',3,3'-tetrachlorobiphenyl + NADH + H+ + O2 -> ? [Gomez-Gil 2007]; 2,2',5,5'-tetrachlorobiphenyl + NADH + H+ + O2 -> ? [Gomez-Gil 2007]; 2,2'-dichlorobiphenyl + NADH + H+ + O2 -> ? [Gomez-Gil 2007]; 3,3'-dichlorobiphenyl + NADH + H+ + O2 -> ? [Gomez-Gil 2007]; 4,4'-dichlorobiphenyl + NADH + H+ + O2 -> ? [Gomez-Gil 2007]

Protein in Acidovorax sp. B-206: bphA (A6N2I5) (large subunit) [Vezina 2008]
Source tissue in Acidovorax sp. B-206: isolated from activated sludges [Vezina 2008]
Subunits in Acidovorax sp. B-206: diversity of the C-terminal portion of the biphenyl dioxygenase large subunit [Vezina 2008]
Names used in Acidovorax sp. B-206: biphenyl dioxygenase [Vezina 2008]; BPDO [Vezina 2008]; BphA [Vezina 2008]

References:
[Erickson 1993] Erickson, B.D.; Mondello, F.J. Enhanced biodegradation of polychlorated biphenyls after site-directed mutagenesis of a biphenyl dioxygenase gene (1993), Appl. Environ. Microbiol., 59, 3858-3862.
[Haddock 1995a] Haddock, J.D.; Horton, J.R.; Gibson, D.T. Dihydroxylation and dechlorination of chlorinated biphenyls by purified biphenyl 2,3-dioxygenase from Pseudomonas sp. strain LB400 (1995), J. Bacteriol., 177, 20-26.
[Seeger 1995] Seeger, M.; Timmis, K.N.; Hofer, B. Degradation of chlorobiphenyls catalyzed by the bph-encoded biphenyl-2,3-dioxygenase and biphenyl-2,3-dihydrodiol-2,3-dehydrogenase of Pseudomonas sp. LB400 (1995), FEMS Microbiol. Lett., 133, 259-264.
[Haddock 1995b] Haddock, J.D.; Gibson, D.T. Purification and characterization of the oxygenase component of biphenyl 2,3-dioxygenase from Pseudomonas sp. strain LB400 (1995), J. Bacteriol., 177, 5834-5839.
[McKay 1997] McKay, D.B.; Seeger, M.; Zielinski, M.; Hofer, B.; Timmis, K.N. Heterologous expression of biphenyl dioxygenase-encoding genes from a gram-positive broad-spectrum polychlorinated biphenyl degrader and characterization of chlorobiphenyl oxidation by the gene products (1997), J. Bacteriol., 179, 1924-1930.
[Broadus 1998] Broadus, R.M.; Haddock, J.D. Purification and characterization of the NADH:ferredoxinBPH oxidoreductase component of biphenyl 2,3-dioxygenase from Pseudomonas sp. strain LB400 (1998), Arch. Microbiol., 170, 106-112.
[Hurtubise 1998] Hurtubise, Y.; Barriault, D.; Sylvestre, M. Involvement of the terminal oxygenase beta subunit in the biphenyl dioxygenase reactivity pattern toward chlorobiphenyls (1998), J. Bacteriol., 180, 5828-5835.
[Chebrou 1999] Chebrou, H.; Hurtubise, Y.; Barriault, D.; Sylvestre, M. Heterologous expression and characterization of the purified oxygenase component of Rhodococcus globerulus P6 biphenyl dioxygenase and of chimeras derived from it (1999), J. Bacteriol., 181, 4805-4811.
[Arnett 2000] Arnett, C.M.; Parales, J.V.; Haddock, J.D. Influence of chlorine substituents on rates of oxidation of chlorinated biphenyls by the biphenyl dioxygenase of Burkholderia sp. strain LB400 (2000), Appl. Environ. Microbiol., 66, 2928-2933.
[Seeger 2001] Seeger, M.; Camara, B.; Hofer, B. Dehalogenation, denitration, dehydroxylation, and angular attack on substituted biphenyls and related compounds by a biphenyl dioxygenase (2001), J. Bacteriol., 183, 3548-3555.
[Francova 2004] Francova, K.; Mackova, M.; Macek, T.; Sylvestre, M. Ability of bacterial biphenyl dioxygenases from Burkholderia sp. LB400 and Comamonas testosteroni B-356 to catalyse oxygenation of ortho-hydroxychlorobiphenyls formed from PCBs by plants (2004), Environ. Pollut., 127, 41-48.
[Zielinski 2003] Zielinski, M.; Kahl, S.; Hecht, H.J.; Hofer, B. Pinpointing biphenyl dioxygenase residues that are crucial for substrate interaction (2003), J. Bacteriol., 185, 6976-6980.
[Furusawa 2004] Furusawa, Y.; Nagarajan, V.; Tanokura, M.; Masai, E.; Fukuda, M.; Senda, T. Crystal structure of the terminal oxygenase component of biphenyl dioxygenase derived from Rhodococcus sp. strain RHA1 (2004), J. Mol. Biol., 342, 1041-1052.
[Zielinski 2002] Zielinski, M.; Backhaus, S.; Hofer, B. The principal determinants for the structure of the substrate-binding pocket are located within a central core of a biphenyl dioxygenase alpha subunit (2002), Microbiology, 148, 2439-2448.
[Witzig 2006] Witzig, R.; Junca, H.; Hecht, H.J.; Pieper, D.H. Assessment of toluene/biphenyl dioxygenase gene diversity in benzene-polluted soils: links between benzene biodegradation and genes similar to those encoding isopropylbenzene dioxygenases (2006), Appl. Environ. Microbiol., 72, 3504-3514.
[Yu 2007] Yu, C.L.; Liu, W.; Ferraro, D.J.; Brown, E.N.; Parales, J.V.; Ramaswamy, S.; Zylstra, G.J.; Gibson, D.T.; Parales, R.E. Purification, characterization, and crystallization of the components of a biphenyl dioxygenase system from Sphingobium yanoikuyae B1 (2007), J. Ind. Microbiol. Biotechnol., 34, 311-324.
[Ferraro 2007] Ferraro, D.J.; Brown, E.N.; Yu, C.; Parales, R.E.; Gibson, D.T.; Ramaswamy, S. Structural investigations of the ferredoxin and terminal oxygenase components of the biphenyl 2,3-dioxygenase from Sphingobium yanoikuyae B1 (2007), BMC Struct. Biol., 7, 10.
[Yang 2007] Yang, X.; Liu, X.; Song, L.; Xie, F.; Zhang, G.; Qian, S. Characterization and functional analysis of a novel gene cluster involved in biphenyl degradation in Rhodococcus sp. strain R04 (2007), J. Appl. Microbiol., 103, 2214-2224.
[Gomez-Gil 2007] Gomez-Gil, L.; Kumar, P.; Barriault, D.; Bolin, J.T.; Sylvestre, M.; Eltis, L.D. Characterization of biphenyl dioxygenase of Pandoraea pnomenusa B-356 as a potent polychlorinated biphenyl-degrading enzyme (2007), J. Bacteriol., 189, 5705-5715.
[Chadhain 2007] Chadhain, S.M.; Moritz, E.M.; Kim, E.; Zylstra, G.J. Identification, cloning, and characterization of a multicomponent biphenyl dioxygenase from Sphingobium yanoikuyae B1 (2007), J. Ind. Microbiol. Biotechnol., 34, 605-613.
[Kagami 2008] Kagami, O.; Shindo, K.; Kyojima, A.; Takeda, K.; Ikenaga, H.; Furukawa, K.; Misawa, N. Protein engineering on biphenyl dioxygenase for conferring activity to convert 7-hydroxyflavone and 5,7-dihydroxyflavone (chrysin) (2008), J. Biosci. Bioeng., 106, 121-127.
[Sul 2009] Sul, W.J.; Park, J.; Quensen, J.F.; Rodrigues, J.L.; Seliger, L.; Tsoi, T.V.; Zylstra, G.J.; Tiedje, J.M. DNA-stable isotope probing integrated with metagenomics for retrieval of biphenyl dioxygenase genes from polychlorinated biphenyl-contaminated river sediment (2009), Appl. Environ. Microbiol., 75, 5501-5506.
[Uhlik 2009] Uhlik, O.; Jecna, K.; Mackova, M.; Vlcek, C.; Hroudova, M.; Demnerova, K.; Paces, V.; Macek, T. Biphenyl-metabolizing bacteria in the rhizosphere of horseradish and bulk soil contaminated by polychlorinated biphenyls as revealed by stable isotope probing (2009), Appl. Environ. Microbiol., 75, 6471-6477.
[Sylvestre 2009] Sylvestre, M.; Macek, T.; Mackova, M. Transgenic plants to improve rhizoremediation of polychlorinated biphenyls (PCBs) (2009), Curr. Opin. Biotechnol., 20, 242-247.
[Correa 2010a] Correa, P.A.; Lin, L.; Just, C.L.; Hu, D.; Hornbuckle, K.C.; Schnoor, J.L.; Van Aken, B. The effects of individual PCB congeners on the soil bacterial community structure and the abundance of biphenyl dioxygenase genes (2010), Environ. Int., 36(, 901-906.
[Correa 2010b] Correa, P.A.; Lin, L.; Just, C.L.; Hu, D.; Hornbuckle, K.C.; Schnoor, J.L.; Van Aken, B. The effects of individual PCB congeners on the soil bacterial community structure and the abundance of biphenyl dioxygenase genes (2010), Environ. Int., 36, 901-906.
[Correa 2010c] Correa, P.A.; Lin, L.; Just, C.L.; Hu, D.; Hornbuckle, K.C.; Schnoor, J.L.; Van Aken, B. The effects of individual PCB congeners on the soil bacterial community structure and the abundance of biphenyl dioxygenase genes (2010), Environ. Int., 36, 906-910.
[Pieper 2008] Pieper, D.; Seeger, M. Bacterial metabolism of polychlorinated biphenyls (2008), J. Mol. Microbiol. Biotechnol., 15, 121-138.
[Vezina 2008] Vezina, J.; Barriault, D.; Sylvestre, M. Diversity of the C-terminal portion of the biphenyl dioxygenase large subunit (2008), J. Mol. Microbiol. Biotechnol., 15, 139-151.
[Capodicasa 2009] Capodicasa, S.; Fedi, S.; Carnevali, M.; Caporali, L.; Viti, C.; Fava, F.; Zannoni, D. Terminal-restriction fragment length polymorphism analysis of biphenyl dioxygenase genes from a polychlorinated biphenyl-polluted soil (2009), Res. Microbiol., 160, 742-750.
[Ohmori 2011a] Ohmori, T.; Morita, H.; Tanaka, M.; Tomoi, M.; Miyauchi, K.; Kasai, D.; Furukawa, K.; Masai, E.; Fukuda, M. Expression in Escherichia coli of biphenyl 2,3-dioxygenase genes from a Gram-positive polychlorinated biphenyl degrader, Rhodococcus jostii RHA1 (2011), Biosci. Biotechnol. Biochem., 75, 26-33.
[Ohmori 2011b] Ohmori, T.; Morita, H.; Tanaka, M.; Miyauchi, K.; Kasai, D.; Furukawa, K.; Miyashita, K.; Ogawa, N.; Masai, E.; Fukuda, M. Development of a strain for efficient degradation of polychlorinated biphenyls by patchwork assembly of degradation pathways (2011), J. Biosci. Bioeng., 111, 437-442.
[Cao 2011] Cao, Y.M.; Xu, L.; Jia, L.Y. Analysis of PCBs degradation abilities of biphenyl dioxygenase derived from Enterobacter sp. LY402 by molecular simulation (2011), New Biotechnol., 29, 90-98.
[Zhao 2017] Zhao, Q.; Bilal, M.; Yue, S.; Hu, H.; Wang, W.; Zhang, X. Identification of biphenyl 2, 3-dioxygenase and its catabolic role for phenazine degradation in Sphingobium yanoikuyae B1 (2017), J. Environ. Manag., 204, 494-501 .